Curated chemical-gene interactions, Comparative Toxicogenomics Database (part 6 of 7)
Organism: Mus musculus

- [titanium dioxide co-treated with the compound co-treated with Dextran Sulfate] results in increased expression of PLA2G12B mRNA (PMID 29950665)
- [titanium dioxide co-treated with the compound co-treated with Dextran Sulfate] results in increased expression of PLA2G2C mRNA (PMID 29950665)
- [titanium dioxide co-treated with the compound co-treated with Dextran Sulfate] results in decreased expression of PLA2G2E mRNA (PMID 29950665)
- [titanium dioxide co-treated with the compound co-treated with Dextran Sulfate] results in decreased expression of PLA2G2F mRNA (PMID 29950665)
- [titanium dioxide co-treated with the compound co-treated with Dextran Sulfate] results in decreased expression of PLA2G4F mRNA (PMID 29950665)
- [titanium dioxide co-treated with the compound co-treated with Dextran Sulfate] results in decreased expression of PLAT mRNA (PMID 29950665)
- [titanium dioxide co-treated with the compound co-treated with Dextran Sulfate] results in decreased expression of PLAU mRNA (PMID 29950665)
- [titanium dioxide co-treated with the compound co-treated with Dextran Sulfate] results in decreased expression of PLAUR mRNA (PMID 29950665)
- [titanium dioxide co-treated with the compound co-treated with Dextran Sulfate] results in decreased expression of PLCB2 mRNA (PMID 29950665)
- [titanium dioxide co-treated with the compound co-treated with Dextran Sulfate] results in increased expression of PLCB4 mRNA (PMID 29950665)
- [titanium dioxide co-treated with the compound co-treated with Dextran Sulfate] results in increased expression of PLCE1 mRNA (PMID 29950665)
- [titanium dioxide co-treated with the compound co-treated with Dextran Sulfate] results in decreased expression of PLEK mRNA (PMID 29950665)
- [titanium dioxide co-treated with the compound co-treated with Dextran Sulfate] results in decreased expression of PLG mRNA (PMID 29950665)
- [titanium dioxide co-treated with the compound co-treated with Dextran Sulfate] results in decreased expression of PLOD2 mRNA (PMID 29950665)
- [titanium dioxide co-treated with the compound co-treated with Dextran Sulfate] results in increased expression of PMM2 mRNA (PMID 29950665)
- [titanium dioxide co-treated with the compound co-treated with Dextran Sulfate] results in decreased expression of PNLIPRP1 mRNA (PMID 29950665)
- PPARA protein affects the susceptibility to the compound (PMID 33458792)
- [titanium dioxide co-treated with the compound co-treated with Dextran Sulfate] results in increased expression of PPARA mRNA (PMID 29950665)
- [titanium dioxide co-treated with the compound co-treated with Dextran Sulfate] results in increased expression of PPARD mRNA (PMID 29950665)
- [titanium dioxide co-treated with the compound co-treated with Dextran Sulfate] results in increased expression of PPARG mRNA (PMID 29950665)
- [titanium dioxide co-treated with the compound co-treated with Dextran Sulfate] results in decreased expression of PPP3CC mRNA (PMID 29950665)
- [titanium dioxide co-treated with the compound co-treated with Dextran Sulfate] results in decreased expression of PPY mRNA (PMID 29950665)
- [titanium dioxide co-treated with the compound co-treated with Dextran Sulfate] results in decreased expression of PRKACB mRNA (PMID 29950665)
- [titanium dioxide co-treated with the compound co-treated with Dextran Sulfate] results in increased expression of PRKAG2 mRNA (PMID 29950665)
- [titanium dioxide co-treated with the compound co-treated with Dextran Sulfate] results in increased expression of PRKCA mRNA (PMID 29950665)
- the compound results in increased phosphorylation of and results in increased activity of PRKCB protein (PMID 21355597)
- pterostilbene inhibits the reaction [the compound results in increased phosphorylation of and results in increased activity of PRKCB protein] (PMID 21355597)
- [titanium dioxide co-treated with the compound co-treated with Dextran Sulfate] results in decreased expression of PRKCB mRNA (PMID 29950665)
- [titanium dioxide co-treated with the compound co-treated with Dextran Sulfate] results in decreased expression of PRKCQ mRNA (PMID 29950665)
- [titanium dioxide co-treated with the compound co-treated with Dextran Sulfate] results in increased expression of PRKG2 mRNA (PMID 29950665)
- [titanium dioxide co-treated with the compound co-treated with Dextran Sulfate] results in decreased expression of PRL3B1 mRNA (PMID 29950665)
- [titanium dioxide co-treated with the compound co-treated with Dextran Sulfate] results in decreased expression of PRL3D1 mRNA (PMID 29950665)
- [titanium dioxide co-treated with the compound co-treated with Dextran Sulfate] results in increased expression of PRL6A1 mRNA (PMID 29950665)
- [titanium dioxide co-treated with the compound co-treated with Dextran Sulfate] results in increased expression of PRLR mRNA (PMID 29950665)
- [titanium dioxide co-treated with the compound co-treated with Dextran Sulfate] results in increased expression of PROC mRNA (PMID 29950665)
- [titanium dioxide co-treated with the compound co-treated with Dextran Sulfate] results in decreased expression of PROS1 mRNA (PMID 29950665)
- [titanium dioxide co-treated with the compound co-treated with Dextran Sulfate] results in decreased expression of PRSS2 mRNA (PMID 29950665)
- [titanium dioxide co-treated with the compound co-treated with Dextran Sulfate] results in decreased expression of PRSS3 mRNA (PMID 29950665)
- [titanium dioxide co-treated with the compound co-treated with Dextran Sulfate] results in decreased expression of PRXL2B mRNA (PMID 29950665)
- [titanium dioxide co-treated with the compound co-treated with Dextran Sulfate] results in increased expression of PSEN1 mRNA (PMID 29950665)
- [titanium dioxide co-treated with the compound co-treated with Dextran Sulfate] results in decreased expression of PSTPIP1 mRNA (PMID 29950665)
- [titanium dioxide co-treated with the compound co-treated with Dextran Sulfate] results in decreased expression of PTAFR mRNA (PMID 29950665)
- [titanium dioxide co-treated with the compound co-treated with Dextran Sulfate] results in decreased expression of PTGDR2 mRNA (PMID 29950665)
- [titanium dioxide co-treated with the compound co-treated with Dextran Sulfate] results in decreased expression of PTGDS mRNA (PMID 29950665)
- [titanium dioxide co-treated with the compound co-treated with Dextran Sulfate] results in decreased expression of PTGER2 mRNA (PMID 29950665)
- [titanium dioxide co-treated with the compound co-treated with Dextran Sulfate] results in increased expression of PTGER3 mRNA (PMID 29950665)
- [titanium dioxide co-treated with the compound co-treated with Dextran Sulfate] results in decreased expression of PTGER4 mRNA (PMID 29950665)
- [titanium dioxide co-treated with the compound co-treated with Dextran Sulfate] results in decreased expression of PTGES mRNA (PMID 29950665)
- [titanium dioxide co-treated with the compound co-treated with Dextran Sulfate] results in decreased expression of PTGFR mRNA (PMID 29950665)
- [titanium dioxide co-treated with the compound co-treated with Dextran Sulfate] results in decreased expression of PTGIR mRNA (PMID 29950665)
- [titanium dioxide co-treated with the compound co-treated with Dextran Sulfate] results in decreased expression of PTGIS mRNA (PMID 29950665)
- [titanium dioxide co-treated with the compound co-treated with Dextran Sulfate] results in decreased expression of PTGR1 mRNA (PMID 29950665)
- [the compound co-treated with Dextran Sulfate] results in increased expression of PTGS2 mRNA (PMID 17438113, 25026504, 39547268)
- [the compound co-treated with Dextran Sulfate] results in increased expression of PTGS2 protein (PMID 25026504, 39547268)
- isoliquiritigenin inhibits the reaction [[the compound co-treated with Dextran Sulfate] results in increased expression of PTGS2 mRNA] (PMID 25026504)
- isoliquiritigenin inhibits the reaction [[the compound co-treated with Dextran Sulfate] results in increased expression of PTGS2 protein] (PMID 25026504)
- Mesalamine inhibits the reaction [[the compound co-treated with Dextran Sulfate] results in increased expression of PTGS2 mRNA] (PMID 39547268)
- Mesalamine inhibits the reaction [[the compound co-treated with Dextran Sulfate] results in increased expression of PTGS2 protein] (PMID 39547268)
- neohesperidin inhibits the reaction [[the compound co-treated with Dextran Sulfate] results in increased expression of PTGS2 mRNA] (PMID 39547268)
- neohesperidin inhibits the reaction [[the compound co-treated with Dextran Sulfate] results in increased expression of PTGS2 protein] (PMID 39547268)
- pterostilbene inhibits the reaction [the compound results in increased expression of PTGS2 mRNA] (PMID 20681671, 21355597)
- pterostilbene inhibits the reaction [the compound results in increased expression of PTGS2 protein] (PMID 20681671, 21355597)
- Resveratrol inhibits the reaction [the compound results in increased expression of PTGS2 mRNA] (PMID 21355597)
- Resveratrol inhibits the reaction [the compound results in increased expression of PTGS2 protein] (PMID 21355597)
- [titanium dioxide co-treated with the compound co-treated with Dextran Sulfate] results in decreased expression of PTGS2 mRNA (PMID 29950665)
- [titanium dioxide co-treated with the compound co-treated with Dextran Sulfate] results in decreased expression of PTH1R mRNA (PMID 29950665)
- [titanium dioxide co-treated with the compound co-treated with Dextran Sulfate] results in decreased expression of PTHLH mRNA (PMID 29950665)
- [titanium dioxide co-treated with the compound co-treated with Dextran Sulfate] results in increased expression of PTPRU mRNA (PMID 29950665)
- [titanium dioxide co-treated with the compound co-treated with Dextran Sulfate] results in decreased expression of PYY mRNA (PMID 29950665)
- [titanium dioxide co-treated with the compound co-treated with Dextran Sulfate] results in increased expression of RAB27B mRNA (PMID 29950665)
- celastrol inhibits the reaction [[Dextran Sulfate co-treated with the compound] results in increased expression of RAC3 mRNA] (PMID 31715269)
- [Dextran Sulfate co-treated with the compound] results in increased expression of RAC3 mRNA (PMID 31715269)
- [titanium dioxide co-treated with the compound co-treated with Dextran Sulfate] results in decreased expression of RAMP1 mRNA (PMID 29950665)
- [titanium dioxide co-treated with the compound co-treated with Dextran Sulfate] results in decreased expression of RAMP2 mRNA (PMID 29950665)
- [titanium dioxide co-treated with the compound co-treated with Dextran Sulfate] results in decreased expression of RAMP3 mRNA (PMID 29950665)
- [titanium dioxide co-treated with the compound co-treated with Dextran Sulfate] results in decreased expression of RAPGEF4 mRNA (PMID 29950665)
- [titanium dioxide co-treated with the compound co-treated with Dextran Sulfate] results in decreased expression of RARG mRNA (PMID 29950665)
- [titanium dioxide co-treated with the compound co-treated with Dextran Sulfate] results in decreased expression of RASGRP3 mRNA (PMID 29950665)
- Aspirin inhibits the reaction [[the compound co-treated with Dextran Sulfate] affects the localization of and results in increased phosphorylation of RELA protein] (PMID 25449198)
- [the compound co-treated with Dextran Sulfate] affects the localization of and results in increased phosphorylation of RELA protein (PMID 25449198)
- [the compound co-treated with Dextran Sulfate] results in increased expression of RELA protein (PMID 34273909)
- [the compound co-treated with Dextran Sulfate] results in increased phosphorylation of RELA protein (PMID 39547268)
- Camptothecin inhibits the reaction [[the compound co-treated with Dextran Sulfate] affects the localization of and results in increased phosphorylation of RELA protein] (PMID 25449198)
- Mesalamine inhibits the reaction [[the compound co-treated with Dextran Sulfate] results in increased phosphorylation of RELA protein] (PMID 39547268)
- neohesperidin inhibits the reaction [[the compound co-treated with Dextran Sulfate] results in increased phosphorylation of RELA protein] (PMID 39547268)
- Plant Extracts inhibits the reaction [[the compound co-treated with Dextran Sulfate] affects the localization of and results in increased phosphorylation of RELA protein] (PMID 25449198)
- pterostilbene inhibits the reaction [the compound results in increased phosphorylation of RELA protein] (PMID 21355597)
- Resveratrol inhibits the reaction [the compound results in increased phosphorylation of RELA protein] (PMID 21355597)
- [titanium dioxide co-treated with the compound co-treated with Dextran Sulfate] results in decreased expression of RENBP mRNA (PMID 29950665)
- [titanium dioxide co-treated with the compound co-treated with Dextran Sulfate] results in increased expression of RETSAT mRNA (PMID 29950665)
- [titanium dioxide co-treated with the compound co-treated with Dextran Sulfate] results in decreased expression of RGR mRNA (PMID 29950665)
- [titanium dioxide co-treated with the compound co-treated with Dextran Sulfate] results in decreased expression of RGS19 mRNA (PMID 29950665)
- [titanium dioxide co-treated with the compound co-treated with Dextran Sulfate] results in decreased expression of RGS7 mRNA (PMID 29950665)
- [titanium dioxide co-treated with the compound co-treated with Dextran Sulfate] results in increased expression of RHBG mRNA (PMID 29950665)
- [titanium dioxide co-treated with the compound co-treated with Dextran Sulfate] results in decreased expression of RHOJ mRNA (PMID 29950665)
- [the compound co-treated with Dextran Sulfate] results in increased phosphorylation of RPS6 protein (PMID 19931517)
- [titanium dioxide co-treated with the compound co-treated with Dextran Sulfate] results in decreased expression of RXFP1 mRNA (PMID 29950665)
- [titanium dioxide co-treated with the compound co-treated with Dextran Sulfate] results in decreased expression of RXFP4 mRNA (PMID 29950665)
- [titanium dioxide co-treated with the compound co-treated with Dextran Sulfate] results in increased expression of RXRA mRNA (PMID 29950665)
- [titanium dioxide co-treated with the compound co-treated with Dextran Sulfate] results in decreased expression of RYR1 mRNA (PMID 29950665)
- [titanium dioxide co-treated with the compound co-treated with Dextran Sulfate] results in increased expression of S100G mRNA (PMID 29950665)
- [titanium dioxide co-treated with the compound co-treated with Dextran Sulfate] results in decreased expression of S1PR2 mRNA (PMID 29950665)
- [titanium dioxide co-treated with the compound co-treated with Dextran Sulfate] results in increased expression of SAA1 mRNA (PMID 29950665)
- [titanium dioxide co-treated with the compound co-treated with Dextran Sulfate] results in increased expression of SAA2 mRNA (PMID 29950665)
- [titanium dioxide co-treated with the compound co-treated with Dextran Sulfate] results in decreased expression of SCGB1A1 mRNA (PMID 29950665)
- [titanium dioxide co-treated with the compound co-treated with Dextran Sulfate] results in increased expression of SCIN mRNA (PMID 29950665)
- [titanium dioxide co-treated with the compound co-treated with Dextran Sulfate] results in increased expression of SCNN1A mRNA (PMID 29950665)
- [titanium dioxide co-treated with the compound co-treated with Dextran Sulfate] results in increased expression of SCNN1B mRNA (PMID 29950665)
- [titanium dioxide co-treated with the compound co-treated with Dextran Sulfate] results in increased expression of SCT mRNA (PMID 29950665)
- [titanium dioxide co-treated with the compound co-treated with Dextran Sulfate] results in decreased expression of SDC3 mRNA (PMID 29950665)
- [titanium dioxide co-treated with the compound co-treated with Dextran Sulfate] results in decreased expression of SELP mRNA (PMID 29950665)
- [titanium dioxide co-treated with the compound co-treated with Dextran Sulfate] results in decreased expression of SERPINE1 mRNA (PMID 29950665)
- [titanium dioxide co-treated with the compound co-treated with Dextran Sulfate] results in decreased expression of SERPING1 mRNA (PMID 29950665)
- [titanium dioxide co-treated with the compound co-treated with Dextran Sulfate] results in increased expression of SGK2 mRNA (PMID 29950665)
- [titanium dioxide co-treated with the compound co-treated with Dextran Sulfate] results in increased expression of SH3GL2 mRNA (PMID 29950665)
- [titanium dioxide co-treated with the compound co-treated with Dextran Sulfate] results in decreased expression of SH3KBP1 mRNA (PMID 29950665)
- [titanium dioxide co-treated with the compound co-treated with Dextran Sulfate] results in decreased expression of SIPA1 mRNA (PMID 29950665)
- [titanium dioxide co-treated with the compound co-treated with Dextran Sulfate] results in increased expression of SLC10A2 mRNA (PMID 29950665)
- [titanium dioxide co-treated with the compound co-treated with Dextran Sulfate] results in decreased expression of SLC10A6 mRNA (PMID 29950665)
- [titanium dioxide co-treated with the compound co-treated with Dextran Sulfate] results in decreased expression of SLC11A1 mRNA (PMID 29950665)
- [titanium dioxide co-treated with the compound co-treated with Dextran Sulfate] results in decreased expression of SLC12A4 mRNA (PMID 29950665)
- [titanium dioxide co-treated with the compound co-treated with Dextran Sulfate] results in increased expression of SLC12A7 mRNA (PMID 29950665)
- [titanium dioxide co-treated with the compound co-treated with Dextran Sulfate] results in increased expression of SLC13A1 mRNA (PMID 29950665)
- [titanium dioxide co-treated with the compound co-treated with Dextran Sulfate] results in increased expression of SLC13A2 mRNA (PMID 29950665)
- [titanium dioxide co-treated with the compound co-treated with Dextran Sulfate] results in increased expression of SLC13A5 mRNA (PMID 29950665)
- [titanium dioxide co-treated with the compound co-treated with Dextran Sulfate] results in decreased expression of SLC15A1 mRNA (PMID 29950665)
- [titanium dioxide co-treated with the compound co-treated with Dextran Sulfate] results in increased expression of SLC15A4 mRNA (PMID 29950665)
- [titanium dioxide co-treated with the compound co-treated with Dextran Sulfate] results in decreased expression of SLC16A3 mRNA (PMID 29950665)
- [titanium dioxide co-treated with the compound co-treated with Dextran Sulfate] results in decreased expression of SLC16A8 mRNA (PMID 29950665)
- [titanium dioxide co-treated with the compound co-treated with Dextran Sulfate] results in increased expression of SLC17A5 mRNA (PMID 29950665)
- [titanium dioxide co-treated with the compound co-treated with Dextran Sulfate] results in decreased expression of SLC17A6 mRNA (PMID 29950665)
- [titanium dioxide co-treated with the compound co-treated with Dextran Sulfate] results in increased expression of SLC17A8 mRNA (PMID 29950665)
- [titanium dioxide co-treated with the compound co-treated with Dextran Sulfate] results in increased expression of SLC18A1 mRNA (PMID 29950665)
- SLC19A1 gene mutant form results in increased susceptibility to the compound (PMID 15705887)
- [titanium dioxide co-treated with the compound co-treated with Dextran Sulfate] results in decreased expression of SLC1A2 mRNA (PMID 29950665)
- [titanium dioxide co-treated with the compound co-treated with Dextran Sulfate] results in decreased expression of SLC1A6 mRNA (PMID 29950665)
- [titanium dioxide co-treated with the compound co-treated with Dextran Sulfate] results in decreased expression of SLC1A7 mRNA (PMID 29950665)
- [titanium dioxide co-treated with the compound co-treated with Dextran Sulfate] results in increased expression of SLC22A1 mRNA (PMID 29950665)
- [titanium dioxide co-treated with the compound co-treated with Dextran Sulfate] results in increased expression of SLC22A18 mRNA (PMID 29950665)
- [titanium dioxide co-treated with the compound co-treated with Dextran Sulfate] results in increased expression of SLC22A21 mRNA (PMID 29950665)
- [titanium dioxide co-treated with the compound co-treated with Dextran Sulfate] results in increased expression of SLC22A3 mRNA (PMID 29950665)
- [titanium dioxide co-treated with the compound co-treated with Dextran Sulfate] affects the expression of SLC22A4 mRNA (PMID 29950665)
- [titanium dioxide co-treated with the compound co-treated with Dextran Sulfate] results in increased expression of SLC22A5 mRNA (PMID 29950665)
- [titanium dioxide co-treated with the compound co-treated with Dextran Sulfate] results in increased expression of SLC22A8 mRNA (PMID 29950665)
- [titanium dioxide co-treated with the compound co-treated with Dextran Sulfate] results in increased expression of SLC25A10 mRNA (PMID 29950665)
- [titanium dioxide co-treated with the compound co-treated with Dextran Sulfate] results in decreased expression of SLC25A4 mRNA (PMID 29950665)
- [titanium dioxide co-treated with the compound co-treated with Dextran Sulfate] results in increased expression of SLC26A1 mRNA (PMID 29950665)
- [titanium dioxide co-treated with the compound co-treated with Dextran Sulfate] results in increased expression of SLC26A2 mRNA (PMID 29950665)
- [titanium dioxide co-treated with the compound co-treated with Dextran Sulfate] results in increased expression of SLC26A3 mRNA (PMID 29950665)
- [titanium dioxide co-treated with the compound co-treated with Dextran Sulfate] results in increased expression of SLC26A7 mRNA (PMID 29950665)
- [titanium dioxide co-treated with the compound co-treated with Dextran Sulfate] results in decreased expression of SLC26A9 mRNA (PMID 29950665)
- [titanium dioxide co-treated with the compound co-treated with Dextran Sulfate] results in increased expression of SLC27A1 mRNA (PMID 29950665)
- [titanium dioxide co-treated with the compound co-treated with Dextran Sulfate] results in increased expression of SLC27A4 mRNA (PMID 29950665)
- [titanium dioxide co-treated with the compound co-treated with Dextran Sulfate] results in decreased expression of SLC28A3 mRNA (PMID 29950665)
- [titanium dioxide co-treated with the compound co-treated with Dextran Sulfate] results in decreased expression of SLC29A2 mRNA (PMID 29950665)
- [titanium dioxide co-treated with the compound co-treated with Dextran Sulfate] results in decreased expression of SLC2A12 mRNA (PMID 29950665)
- [titanium dioxide co-treated with the compound co-treated with Dextran Sulfate] results in decreased expression of SLC2A3 mRNA (PMID 29950665)
- [titanium dioxide co-treated with the compound co-treated with Dextran Sulfate] results in increased expression of SLC30A1 mRNA (PMID 29950665)
- [titanium dioxide co-treated with the compound co-treated with Dextran Sulfate] results in decreased expression of SLC30A2 mRNA (PMID 29950665)
- [titanium dioxide co-treated with the compound co-treated with Dextran Sulfate] results in decreased expression of SLC34A2 mRNA (PMID 29950665)
- [titanium dioxide co-treated with the compound co-treated with Dextran Sulfate] results in increased expression of SLC35A1 mRNA (PMID 29950665)
- [titanium dioxide co-treated with the compound co-treated with Dextran Sulfate] results in increased expression of SLC35A3 mRNA (PMID 29950665)
- [titanium dioxide co-treated with the compound co-treated with Dextran Sulfate] results in increased expression of SLC35D1 mRNA (PMID 29950665)
- [titanium dioxide co-treated with the compound co-treated with Dextran Sulfate] results in increased expression of SLC35D2 mRNA (PMID 29950665)
- [titanium dioxide co-treated with the compound co-treated with Dextran Sulfate] results in decreased expression of SLC36A1 mRNA (PMID 29950665)
- [titanium dioxide co-treated with the compound co-treated with Dextran Sulfate] results in decreased expression of SLC39A10 mRNA (PMID 29950665)
- [titanium dioxide co-treated with the compound co-treated with Dextran Sulfate] results in decreased expression of SLC39A14 mRNA (PMID 29950665)
- [titanium dioxide co-treated with the compound co-treated with Dextran Sulfate] results in increased expression of SLC39A4 mRNA (PMID 29950665)
- [titanium dioxide co-treated with the compound co-treated with Dextran Sulfate] results in increased expression of SLC39A5 mRNA (PMID 29950665)
- [titanium dioxide co-treated with the compound co-treated with Dextran Sulfate] results in decreased expression of SLC39A6 mRNA (PMID 29950665)
- [titanium dioxide co-treated with the compound co-treated with Dextran Sulfate] results in increased expression of SLC39A8 mRNA (PMID 29950665)
- [titanium dioxide co-treated with the compound co-treated with Dextran Sulfate] results in increased expression of SLC3A1 mRNA (PMID 29950665)
- [titanium dioxide co-treated with the compound co-treated with Dextran Sulfate] results in increased expression of SLC40A1 mRNA (PMID 29950665)
- [titanium dioxide co-treated with the compound co-treated with Dextran Sulfate] results in increased expression of SLC44A3 mRNA (PMID 29950665)
- [titanium dioxide co-treated with the compound co-treated with Dextran Sulfate] results in increased expression of SLC44A4 mRNA (PMID 29950665)
- [titanium dioxide co-treated with the compound co-treated with Dextran Sulfate] results in decreased expression of SLC46A1 mRNA (PMID 29950665)
- [titanium dioxide co-treated with the compound co-treated with Dextran Sulfate] results in increased expression of SLC47A1 mRNA (PMID 29950665)
- [titanium dioxide co-treated with the compound co-treated with Dextran Sulfate] results in increased expression of SLC47A2 mRNA (PMID 29950665)
- [titanium dioxide co-treated with the compound co-treated with Dextran Sulfate] results in increased expression of SLC4A1 mRNA (PMID 29950665)
- [titanium dioxide co-treated with the compound co-treated with Dextran Sulfate] results in increased expression of SLC4A2 mRNA (PMID 29950665)
- [titanium dioxide co-treated with the compound co-treated with Dextran Sulfate] results in increased expression of SLC4A7 mRNA (PMID 29950665)
- [titanium dioxide co-treated with the compound co-treated with Dextran Sulfate] results in increased expression of SLC51A mRNA (PMID 29950665)
- [titanium dioxide co-treated with the compound co-treated with Dextran Sulfate] results in increased expression of SLC51B mRNA (PMID 29950665)
- [titanium dioxide co-treated with the compound co-treated with Dextran Sulfate] results in increased expression of SLC52A2 mRNA (PMID 29950665)
- [titanium dioxide co-treated with the compound co-treated with Dextran Sulfate] results in increased expression of SLC5A1 mRNA (PMID 29950665)
- [titanium dioxide co-treated with the compound co-treated with Dextran Sulfate] results in increased expression of SLC5A11 mRNA (PMID 29950665)
- [titanium dioxide co-treated with the compound co-treated with Dextran Sulfate] affects the expression of SLC5A3 mRNA (PMID 29950665)
- [titanium dioxide co-treated with the compound co-treated with Dextran Sulfate] results in increased expression of SLC5A8 mRNA (PMID 29950665)
- [titanium dioxide co-treated with the compound co-treated with Dextran Sulfate] results in increased expression of SLC5A9 mRNA (PMID 29950665)
- [titanium dioxide co-treated with the compound co-treated with Dextran Sulfate] results in decreased expression of SLC6A11 mRNA (PMID 29950665)
- [titanium dioxide co-treated with the compound co-treated with Dextran Sulfate] results in decreased expression of SLC6A12 mRNA (PMID 29950665)
- [titanium dioxide co-treated with the compound co-treated with Dextran Sulfate] results in increased expression of SLC6A14 mRNA (PMID 29950665)
- [titanium dioxide co-treated with the compound co-treated with Dextran Sulfate] results in increased expression of SLC6A19 mRNA (PMID 29950665)
- [titanium dioxide co-treated with the compound co-treated with Dextran Sulfate] results in decreased expression of SLC6A2 mRNA (PMID 29950665)
- [titanium dioxide co-treated with the compound co-treated with Dextran Sulfate] results in increased expression of SLC6A3 mRNA (PMID 29950665)
- [titanium dioxide co-treated with the compound co-treated with Dextran Sulfate] results in increased expression of SLC6A6 mRNA (PMID 29950665)
- [titanium dioxide co-treated with the compound co-treated with Dextran Sulfate] results in increased expression of SLC7A5 mRNA (PMID 29950665)
- [titanium dioxide co-treated with the compound co-treated with Dextran Sulfate] results in decreased expression of SLC7A6 mRNA (PMID 29950665)
- [titanium dioxide co-treated with the compound co-treated with Dextran Sulfate] results in increased expression of SLC7A9 mRNA (PMID 29950665)
- [titanium dioxide co-treated with the compound co-treated with Dextran Sulfate] results in increased expression of SLC8A1 mRNA (PMID 29950665)
- [titanium dioxide co-treated with the compound co-treated with Dextran Sulfate] results in increased expression of SLC8A3 mRNA (PMID 29950665)
- [titanium dioxide co-treated with the compound co-treated with Dextran Sulfate] results in increased expression of SLC9A2 mRNA (PMID 29950665)
- [titanium dioxide co-treated with the compound co-treated with Dextran Sulfate] results in increased expression of SLC9A3 mRNA (PMID 29950665)
- [titanium dioxide co-treated with the compound co-treated with Dextran Sulfate] results in decreased expression of SLC9A7 mRNA (PMID 29950665)
- [titanium dioxide co-treated with the compound co-treated with Dextran Sulfate] results in decreased expression of SLCO1A1 mRNA (PMID 29950665)
- [titanium dioxide co-treated with the compound co-treated with Dextran Sulfate] results in increased expression of SLCO1A4 mRNA (PMID 29950665)
- [titanium dioxide co-treated with the compound co-treated with Dextran Sulfate] results in increased expression of SLCO1A6 mRNA (PMID 29950665)
- [titanium dioxide co-treated with the compound co-treated with Dextran Sulfate] results in increased expression of SLCO2B1 mRNA (PMID 29950665)

Compound: Azoxymethane (MeSH D001397)
